# Catecholamine synthesis inhibitors
KEGG drug group DG01617
Also called: Catecholamine depletors

## Class
Cardiovascular agent

## Members
D00197  Reserpine (JP19/USP/INN)
Methyldopa (levorotatory)
D08205  Methyldopa (INN)
D00405  Methyldopa (USP); Methyldopa hydrate (JP19)  <JP/US>
D00762  Metyrosine (USP); Metirosine (JAN/INN)  <JP/US>
D00073  Hydroquinone (USP)
D00558  Carbidopa (USP); Carbidopa hydrate (JP19)  <US>
Benserazide
D03082  Benserazide (USAN/INN)
D01653  Benserazide hydrochloride (JP19)
D03787  Nepicastat hydrochloride (USAN)
